Relations of Homo sapiens SLC2A5 in HumanCyc, through Pathway Commons
The pairs below are inferred automatically from reactions and complexes. Any citations are for those, not for the pair itself.

SLC2A5 controls transport of the chemical D-fructose [PMID 1550217, 1634504, 1695905, 1701966, 2182619, 3399500 and 10 more].